Simplified picture of cancer metabolism
Potassium Channels, Glucose Metabolism and Glycosylation in Cancer Cells. Agata Wawrzkiewicz-Jałowiecka, et al. Int J Mol Sci. 2023 May;24(9). PMC10178682, F1

A simplified picture of cancer metabolism. Glycolysis is a multistage process of glucose transformation into pyruvate in the presence of specific enzymes. The obtained pyruvate can be further converted to lactic acid (aerobic glycolysis) or access the tricarboxylic acid (TCA) cycle, which leads to its full metabolization to CO2. The NADH and FADH2 released during the TCA cycle trigger the electron transport chain, which gives rise to oxidative phosphorylation (OxPhos). It turns out that aerobic glycolysis is a prime metabolic pathway to provide energy in cancer cells, while pyruvate oxidation is reduced, despite its higher energetic efficiency. Due to the high demand for NADH and the TCA cycle intermediates (needed to synthesize amino acids, nucleotides, and lipids), cancer cells render glutamine to sustain the tricarboxylic acid cycle in a process called glutaminolysis, where glutamine is converted to glutamate and further to α-ketoglutarate in the presence of glutaminase (GLS), GDH1, and/or other enzymes to, finally, enter the TCA cycle. Created with BioRender.com, (accessed on 27 September 2022).

Possible Homo sapiens genes, matched automatically to the figure's text: HK2, SLC1A5, GLS, SLC7A5, GOT2, GPT2, CS, FH
